# Promazine H1-Antihistamine Immune Response Action Pathway (SMP0175142, PW176829)

Organism: Homo sapiens
Category: Metabolite Pathway / Drug Action

## Summary
Promazine is a weak H1-antihistamine. H1-antihistamines interfere with the agonist action of histamine at the H1 receptor and are administered to attenuate inflammatory process in order to treat conditions such as allergic rhinitis, allergic conjunctivitis, and urticaria. H1-antihistamines act on H1 receptors in T-cells to inhibit the immune response, in blood vessels to constrict dilated blood vessels, and in smooth muscles of lungs and intestines to relax those muscles. H1-antihistamines interfere with the agonist action of histamine at the H1 receptor and are administered to attenuate inflammatory process in order to treat conditions such as allergic rhinitis, allergic conjunctivitis, and urticaria. Reducing the activity of the NF-κB immune response transcription factor through the phospholipase C and the phosphatidylinositol (PIP2) signalling pathways also decreases antigen presentation and the expression of pro-inflammatory cytokines, cell adhesion molecules, and chemotactic factors. Furthermore, lowering calcium ion concentration leads to increased mast cell stability which reduces further histamine release. First-generation antihistamines readily cross the blood-brain barrier and cause sedation and other adverse central nervous system (CNS) effects (e.g. nervousness and insomnia). Second-generation antihistamines are more selective for H1-receptors of the peripheral nervous system (PNS) and do not cross the blood-brain barrier. Consequently, these newer drugs elicit fewer adverse drug reactions.

## Proteins
Nuclear factor NF-kappa-B p105 subunit (NFKB1, P19838); Inositol 1,4,5-trisphosphate receptor type 1 (ITPR1, Q14643); Protein kinase C alpha type (PRKCA, P17252); Voltage-dependent P/Q-type calcium channel subunit alpha-1A (CACNA1A, O00555); Voltage-dependent L-type calcium channel subunit beta-1 (CACNB1, Q02641); Voltage-dependent calcium channel subunit alpha-2/delta-2 (CACNA2D2, Q9NY47); Histamine H1 receptor (HRH1, P35367); Phospholipase

## Genes in the diagram
PRKCB, GNAQ, PLCB1

## Compounds and other labels in the diagram
Antigen; Calcium; diacylglycerol; Histamine; Inhibition; Inositol 1,4,5-trisphosphate; Phosphatidylinositol 4,5-bisphosphate; Promazine; Protein

## References
PMID 22035879, PMID 7913608, PMID 2174351, PMID 31869110, PMID 11118617, PMID 10760467, PMID 9628581, PMID 7945203, PMID 7852357, PMID 7500840, PMID 11176968, PMID 10049321, PMID 8898206, PMID 1385409, PMID 1309651, PMID 7916667, PMID 9880589, PMID 10766861, PMID 10762351